Caption: The metabolic models are based on the 105 representative MAGs. Methano- Methanobacteria, M- Methanomethylicia, Loki- Lokiarchaeia, Desulf- Desulfurococcales, Thermo- Thermodesulfobacteria, Chlo- Chloroflexia, Firm- Firmicutes, P- Proteobacteria, Cy- Cyanobacteriia. The function was colored by the average iRep values that calculated by the members contain the same function in each group.
Paper: Insight into the function and evolution of the Wood–Ljungdahl pathway in Actinobacteria. Jian-Yu Jiao, et al. ISME J. 2021 Oct;15(10):3005-3018. PMC8443620, F7
Pathway figure: Genome-resolved metabolic models in G55H and G55HB treatments
